Curated chemical-gene interactions, Comparative Toxicogenomics Database
Organism: Homo sapiens

Interactions in context:
- the compound inhibits the reaction [Epinephrine results in increased activity of ADRB2 protein] (PMID 30155694)
- 3-(6-isobutyl-9-methoxy-1,4-dioxo-1,2,3,4,6,7,12,12a-octahydropyrazino(1',2'-1,6)pyrido(3,4-b)indol-3-yl)propionic acid tert-butyl ester inhibits the reaction [UGT1A1 protein results in increased glucuronidation of the compound] (PMID 30237061)
- Dipyridamole inhibits the reaction [UGT1A1 protein results in increased glucuronidation of the compound] (PMID 30237061)
- UGT1A1 protein results in increased glucuronidation of the compound (PMID 30237061)
- verlukast inhibits the reaction [UGT1A1 protein results in increased glucuronidation of the compound] (PMID 30237061)

Compound: anhydroicaritin (MeSH C578157)
